# ATP-binding cassette, subfamily B (MDR/TAP), member 4
KEGG ortholog K05659
Symbol: ABCB4
EC: 7.6.2.2

Pathways
  ABC transporters (map02010)
  Bile secretion (map04976)

Diseases
  Progressive familial intrahepatic cholestasis (H00624)
  Gallbladder disease (H01213)
  Intrahepatic cholestasis of pregnancy (H02193)

Functional classification
  KEGG Orthology (KO) > Brite Hierarchies > Protein families: signaling and cellular processes > Transporters
  Enzymes > 7. Translocases > 7.6  Catalysing the translocation of other compounds > 7.6.2  Linked to the hydrolysis of a nucleoside triphosphate > 7.6.2.2  ABC-type xenobiotic transporter
  Transporters > ABC transporters, eukaryotic type > ABCB (MDR/TAP) subfamily > ABCB1, 4, 5 subgroups

Genes in model organisms
  Homo sapiens (human): ABCB4
  Mus musculus (house mouse): Abcb4
  Rattus norvegicus (rat): Abcb4

Cross-references
  GO: 0008559
  TC: 3.A.1.201

References
  Klaassen CD and Aleksunes LM. Xenobiotic, bile acid, and cholesterol transporters: function and regulation. Pharmacol Rev 62:1-96 (2010) doi:10.1124/pr.109.002014
  Gros P et al. Cloning and characterization of a second member of the mouse mdr gene family. Mol Cell Biol 8:2770-8 (1988) PMID:3405218
